MNXR116237: camphor 5-monooxygenase

Reaction: 2 an oxidized putidaredoxin [iron-sulfur] cluster + (1R,4R,5R)-5-hydroxycamphor + H2O = 2 a reduced putidaredoxin [iron-sulfur] cluster + 2 H(+) + (1R,4R)-camphor + O2
Mass and charge balanced.
Compounds:
- an oxidized putidaredoxin [iron-sulfur] cluster (MNXM12543; metacycM:Oxidized-Putidaredoxins), Fe2S2*8, charge 2, SMILES [*][*][Fe+3]1([*][*])[S-2][Fe+3]([*][*])([*][*])[S-2]1
- (1R,4R,5R)-5-hydroxycamphor (MNXM1369750; chebi:15398), C10H16O2, charge 0, SMILES CC1(C)[C@H]2CC(=O)[C@]1(C)C[C@H]2O
- H2O (WATER; mnx:WATER), H2O, charge 0, SMILES [H]O[H]
- a reduced putidaredoxin [iron-sulfur] cluster (MNXM163571; metacycM:Reduced-Putidaredoxins), Fe2S2*8, charge 1, SMILES [*][*][Fe+2]1([*][*])[S-2][Fe+3]([*][*])([*][*])[S-2]1
- H(+) (MNXM1; mnx:PROTON), H, charge 1, SMILES [H+]
- (1R,4R)-camphor (MNXM732948; chebi:15396), C10H16O, charge 0, SMILES CC1(C)[C@@H]2CC[C@@]1(C)C(=O)C2
- O2 (MNXM735438; chebi:15379), O2, charge 0, SMILES O=O
EC numbers: 1.14.15.1 (camphor 5-monooxygenase)

The same reaction in each source database:
- MetaCyc R541-RXN: (R)-camphor + 2 a reduced putidaredoxin [iron-sulfur] cluster + dioxygen + 2 H+ => (1R,4R,5R)-5-hydroxycamphor + 2 an oxidized putidaredoxin [iron-sulfur] cluster + H2O
- ModelSEED rxn40489: O2 + 2 H+ + D-Camphor + 2 Reduced-Putidaredoxins = H2O + (+)-exo-5-Hydroxycamphor + 2 Oxidized-Putidaredoxins
